MNXR109201: R04899

Reaction: 3-(2-hydroxyphenyl)propanoate (MNXM1133) = 3-phenylpropanoate (MNXM1403)
Not balanced or not checked.

The same reaction in each source database:
- KEGG R04899: 3-(2-Hydroxyphenyl)propanoate <=> Phenylpropanoate
- ModelSEED rxn03350 (R04899): Melilotate = Phenylpropanoate
